MNXR176934: RXN-701.c

Reaction: adenosine 3',5'-bisphosphate (MNXM1103458) + H(+) (MNXM1) + NADP(+) (MNXM5) + sulfite (MNXM726339) = 3'-phosphoadenylyl sulfate (MNXM1104555) + NADPH (MNXM738702)
Mass and charge balanced.
Compounds:
- adenosine 3',5'-bisphosphate (MNXM1103458; chebi:58343), C10H11N5O10P2, charge -4, SMILES NC1=NC=NC2=C1N=CN2[C@@H]1O[C@H](COP(=O)([O-])[O-])[C@@H](OP(=O)([O-])[O-])[C@H]1O
- H(+) (MNXM1; mnx:PROTON), H, charge 1, SMILES [H+]
- NADP(+) (MNXM5; chebi:58349), C21H25N7O17P3, charge -3, SMILES NC(=O)C1=CC=C[N+]([C@@H]2O[C@H](COP(=O)([O-])OP(=O)([O-])OC[C@H]3O[C@@H](N4C=NC5=C4N=CN=C5N)[C@H](OP(=O)([O-])[O-])[C@@H]3O)[C@@H](O)[C@H]2O)=C1
- sulfite (MNXM726339; chebi:17359), O3S, charge -2, SMILES O=S([O-])[O-]
- 3'-phosphoadenylyl sulfate (MNXM1104555; chebi:58339), C10H11N5O13P2S, charge -4, SMILES NC1=NC=NC2=C1N=CN2[C@@H]1O[C@H](COP(=O)([O-])OS(=O)(=O)[O-])[C@@H](OP(=O)([O-])[O-])[C@H]1O
- NADPH (MNXM738702; chebi:57783), C21H26N7O17P3, charge -4, SMILES NC(=O)C1=CN([C@@H]2O[C@H](COP(=O)([O-])OP(=O)([O-])OC[C@H]3O[C@@H](N4C=NC5=C4N=CN=C5N)[C@H](OP(=O)([O-])[O-])[C@@H]3O)[C@@H](O)[C@H]2O)C=CC1
EC numbers: 1.8.1.-

The same reaction in each source database:
- ModelSEED rxn24224 (RXN-701.c): NADPH + 3-phosphoadenylylsulfate = NADP + Adenosine 3-5-bisphosphate + Sulfite
